Reaction: 1,2-Diacyl-sn-glycerol(14:0/16:1(9Z)) (MNXM1091499) + Phosphatidylethanolamine(18:2(9Z,12Z)/16:1(9Z)) (MNXM1093890) = 1-18:2(9Z,12Z)-2-lysophosphatidylethanolamine (MNXM1091656) + Triacylglycerol (14:0/16:1(9Z)/16:1(9Z)) (MNXM1094160)
Not balanced or not checked.
Compounds:
- 1,2-Diacyl-sn-glycerol(14:0/16:1(9Z)) (MNXM1091499; biggM:12dgr1401619Z)
- Phosphatidylethanolamine(18:2(9Z,12Z)/16:1(9Z)) (MNXM1093890; biggM:pe182n61619Z)
- 1-18:2(9Z,12Z)-2-lysophosphatidylethanolamine (MNXM1091656; biggM:1agpe182)
- Triacylglycerol (14:0/16:1(9Z)/16:1(9Z)) (MNXM1094160; biggM:tag1401619Z1619Z)

The same reaction in each source database:
- BiGG: 1-18:2(9Z,12Z)-2-lysophosphatidylethanolamine + Triacylglycerol (14:0/16:1(9Z)/16:1(9Z)) = 1,2-Diacyl-sn-glycerol(14:0/16:1(9Z)) + Phosphatidylethanolamine(18:2(9Z,12Z)/16:1(9Z))

Names: Phospholipid: diacylglycerol acyltransferase (14:0/16:1(9Z)/16:1(9Z))

Source identifiers: BiGG PLDAGAT_MYRS_HDE_HDE_PE_16_c
MetaNetX MNXR161738
